DBNL: innate immunity interactions
Curated in InnateDB. Organism: Homo sapiens.

DBNL interacts with IL7R (physical association). anti bait coimmunoprecipitation, CD4-positive helper T cell, PMID 20167604